Pathway figure: A predicted model for active flavonoid-induced apoptosis in H292 cells
Paper: A natural chalcone induces apoptosis in lung cancer cells: 3D-QSAR, docking and an in vivo/vitro assay. Gang Chen, et al. Sci Rep. 2017;7:10729. PMC5587747, F5
Automatic matches of the figure's words to Mus musculus gene names (unchecked): Bad, Bax, H3

Caption: A predicted model for active flavonoid-induced apoptosis in H292 cells. Flavonoid induces cell apoptosis via inhibiting Bcl-2 and activation of caspase-3 dependant pathway. Lonchocarpin can occupy the BH3 binding groove, keeping them from restraining Bax and Bak. Bak or Bax can permeabilize the mitochondrial outer membrane and release cytochrome c, which results in activating caspase-9 and caspase-3.
